Source: MetaCyc pathway diagram

Processes:
1. (3S)-2,3-epoxy-2,3-dihydrosqualene => δ-amyrin
   catalysed by: δ-amyrin synthase
2. (3S)-2,3-epoxy-2,3-dihydrosqualene => multiflorenol
   catalysed by: multifunctional triterpene synthase
3. (3S)-2,3-epoxy-2,3-dihydrosqualene => friedelin
   catalysed by: friedelin synthase; glutinol synthase
4. (3S)-2,3-epoxy-2,3-dihydrosqualene => isomultiflorenol
   catalysed by: isomultiflorenol synthase
5. (3S)-2,3-epoxy-2,3-dihydrosqualene => α-amyrin
   catalysed by: triterpene synthase; δ-amyrin synthase; α-amyrin synthase / β-amyrin synthase; α/β-amyrin synthase; multifunctional triterpene synthase
6. (3S)-2,3-epoxy-2,3-dihydrosqualene => glutinol
   catalysed by: glutinol synthase
7. (3S)-2,3-epoxy-2,3-dihydrosqualene => germanicol
   catalysed by: RsM1
8. (3S)-2,3-epoxy-2,3-dihydrosqualene => lupeol
   catalysed by: RsM1; lupeol synthase; OSCBPW; RsM2; multifunctional triterpene synthase; triterpene synthase; lupeol/lupan-3β,20-diol synthase
9. (3S)-2,3-epoxy-2,3-dihydrosqualene => taraxerol
   catalysed by: glutinol synthase; taraxerol synthase; friedelin synthase; RsM2
10. (3S)-2,3-epoxy-2,3-dihydrosqualene => β-amyrin
   catalysed by: β-amyrin synthase; friedelin synthase; RsM1; lupeol/lupan-3β,20-diol synthase; α-amyrin synthase / β-amyrin synthase; triterpene synthase; α/β-amyrin synthase; bAS1; glutinol synthase; RsM2; δ-amyrin synthase; taraxerol synthase

This is the pathway pentacyclic triterpene biosynthesis

Identifier: PWY-7251
